L-2-Amino-6-oxoheptanedioate <=> 2,3,4,5-Tetrahydrodipicolinate + H2O
KEGG reaction R04336

Equation
L-2-Amino-6-oxoheptanedioate <=> 2,3,4,5-Tetrahydrodipicolinate + H2O

Compounds
H2O (C00001, H2O)
L-2-Amino-6-oxoheptanedioate (C03871, C7H11NO5)
2,3,4,5-Tetrahydrodipicolinate (C03972, C7H9NO4)

Substrate-product pairs
L-2-Amino-6-oxoheptanedioate / 2,3,4,5-Tetrahydrodipicolinate (RC01130)

Pathways
Lysine biosynthesis (map00300)
Metabolic pathways (map01100)
Biosynthesis of secondary metabolites (map01110)
Biosynthesis of amino acids (map01230)

Modules
Lysine biosynthesis, DAP dehydrogenase pathway, aspartate => lysine (M00526)

Comment
non-enzymatic

Cross-references
RHEA: 24800
